PPIG (peptidylprolyl isomerase G (cyclophilin G))
Signalling relations curated in SPIKE. Organism: Homo sapiens.

Upstream: ATM regulates (effect not stated) PPIG by phosphorylation [Matsuoka 2007, PMID 17525332]
Interacts with: CLK1 (IP) [PMID 16189514]; YWHAG (Y2H) [PMID 15324660, 17145710]; RNPS1 (Y2H) [PMID 17145710]; MED19 (Y2H) [PMID 17145710]